small nucleolar RNA SNORA78
KEGG ortholog K14936
Symbol: SNORA78, ACA64

Functional classification:
* KEGG Orthology (KO) > Brite Hierarchies > Protein families: genetic information processing > Ribosome biogenesis
* KEGG Orthology (KO) > Brite Hierarchies > RNA family > Non-coding RNAs
* Ribosome biogenesis > Related small nucleolar RNAs > Box H/ACA snoRNAs > SnoRNAs involved in processing reactions
* Non-coding RNAs > Small nucleolar RNA

Genes in model organisms:
* Homo sapiens (human): 124900188, 124900383, 124900457, 124900504, 124900505, SNORA78
* Mus musculus (house mouse): Snora78, Gm22156
* Caenorhabditis elegans (nematode): Y39A1A.28
* Rattus norvegicus (rat): Snora78

References:
* Chen S et al. SIRT7-dependent deacetylation of the U3-55k protein controls pre-rRNA processing. Nat Commun 7:10734 (2016) PMID:26867678
